Relations of Homo sapiens ANKRD29 in Comparative Toxicogenomics Database, through Pathway Commons
Gene-to-gene relations here were derived automatically, often by joining two papers through a shared chemical. They need not mean that one gene acts on the other.

ANKRD29 has its expression controlled by TGFB1 [PMID 30165855].
ANKRD29 is affected by 17beta-estradiol [PMID 21795739, 30165855, 31614463]; Arsenic [PMID 25304211]; Arsenic Trioxide [PMID 20458559]; CGP 52608 [PMID 28238834]; Lactic Acid [PMID 30851411]; N(alpha)-methyl-L-tryptophan [PMID 31054353]; aristolochic acid A [PMID 33212167]; benzo[a]pyrene diol epoxide I [PMID 20382639]; bisphenol A [PMID 31601247]; cisplatin [PMID 27392435]; cyclosporin A [PMID 20106945]; fonofos [PMID 22847954]; formaldehyde [PMID 23649840]; methyl methanesulfonate [PMID 23649840, 26011545]; nickel atom [PMID 24768652, 25583101]; paracetamol [PMID 29067470, 33387578]; parathion [PMID 22847954]; propanal [PMID 26079696]; silicon dioxide [PMID 25895662]; sunitinib [PMID 31533062]; temozolomide [PMID 31758290]; terbufos [PMID 22847954]; trichostatin A [PMID 24935251]; valproic acid [PMID 28001369].
ANKRD29 is in a complex with RORA.